Reaction: O2 + 2,3-Dihydroxybenzoate <-> 3-Carboxy-2-hydroxymuconate semialdehyde (SABIO-RK)